# actin cytoskeleton-regulatory complex protein SLA1
KEGG ortholog K20046
Symbol: SLA1

Functional classification:
- KEGG Orthology (KO) > Brite Hierarchies > Protein families: genetic information processing > Membrane trafficking
- Membrane trafficking > Endocytosis > Clathrin-mediated endocytosis > Other core components
- Membrane trafficking > Others > Actin-binding proteins > Nucleation-promoting factors (NPFs)

Genes in model organisms:
- Saccharomyces cerevisiae (budding yeast): SLA1
- Schizosaccharomyces pombe (fission yeast): shd1

References:
- Tang HY et al. Pan1p, End3p, and S1a1p, three yeast proteins required for normal cortical actin cytoskeleton organization, associate with each other and play essential roles in cell wall morphogenesis. Mol Cell Biol 20:12-25 (2000) PMID:10594004
